autophagosome membrane
Organism: Homo sapiens
Source: Ramilowski location, location

Members (11):
1. ATG9A, ATG9B, ENTPD4, MAP1LC3A, MAP1LC3B, MAP1LC3B2, MAP1LC3C, STX17, TECPR1, TM9SF1, TMEM74